L-arabinose degradation via L-ribulose in Mycolicibacterium smegmatis (Mycobacterium smegmatis)

Class: Carbohydrate degradation

Sub-pathway: D-xylulose 5-phosphate from L-arabinose (bacterial route)
Step 1 of 3: L-arabinose isomerase, gene araA, UniProt Q9RHG2, EC 5.3.1.4
  beta-L-arabinopyranose = L-ribulose [RHEA:14821]
  Cofactors: Mn(2+)
  Function: Catalyzes the conversion of L-arabinose to L-ribulose.
  Evidence for the pathway: by sequence model
Step 2 of 3: Ribulokinase, gene araB, UniProt Q9LBQ3, EC 2.7.1.16
  D-ribulose + ATP = D-ribulose 5-phosphate + ADP + H(+) [RHEA:17601]
  L-ribulose + ATP = L-ribulose 5-phosphate + ADP + H(+) [RHEA:22072]
  Evidence for the pathway: by sequence model
